Ozone (part 2 of 32)
Mus musculus, Comparative Toxicogenomics Database, MeSH D010126

- [Air Pollutants results in increased abundance of [Ozone co-treated with Soot]] which results in increased expression of ADH7 mRNA (PMID 34911549)
- ADIPOQ gene mutant form promotes the reaction [Ozone results in increased expression of IL17A mRNA] (PMID 23755285)
- ADIPOQ gene mutant form promotes the reaction [Ozone results in increased expression of SAA3 mRNA] (PMID 23755285)
- ADIPOQ protein affects the susceptibility to Ozone (PMID 23755285)
- [ADIPOQ protein binds to CDH13 protein] inhibits the reaction [Ozone results in increased expression of IL17A mRNA] (PMID 23755285)
- ADIPOQ protein inhibits the reaction [[Air Pollutants results in increased abundance of Ozone] which results in increased expression of CXCL1 protein] (PMID 22474022)
- ADIPOQ protein inhibits the reaction [[Air Pollutants results in increased abundance of Ozone] which results in increased expression of IL1RN protein] (PMID 22474022)
- ADIPOQ protein inhibits the reaction [[Air Pollutants results in increased abundance of Ozone] which results in increased expression of IL6 protein] (PMID 22474022)
- ADIPOQ protein inhibits the reaction [[Air Pollutants results in increased abundance of Ozone] which results in increased expression of TNF protein] (PMID 22474022)
- [Air Pollutants results in increased abundance of [Ozone co-treated with Soot]] which results in decreased expression of ADIPOQ mRNA (PMID 34911549)
- [Air Pollutants results in increased abundance of Ozone] which results in increased expression of ADIPOQ protein (PMID 22474022)
- [Air Pollutants results in increased abundance of [Ozone co-treated with Soot]] which results in increased expression of ADORA2B mRNA (PMID 34911549)
- [Air Pollutants results in increased abundance of Ozone] which results in increased expression of ADORA2B mRNA (PMID 34911549)
- [Air Pollutants results in increased abundance of [Ozone co-treated with Soot]] which results in decreased expression of ADRA1A mRNA (PMID 34911549)
- [Air Pollutants results in increased abundance of [Ozone co-treated with Soot]] which results in decreased expression of ADRA1D mRNA (PMID 34911549)
- [Air Pollutants results in increased abundance of Ozone] which results in decreased expression of ADRB1 mRNA (PMID 34911549)
- ADRB2 protein affects the susceptibility to Ozone (PMID 10926562)
- [Air Pollutants results in increased abundance of [Ozone co-treated with Soot]] which results in decreased expression of ADRB2 mRNA (PMID 34911549)
- [Air Pollutants results in increased abundance of Ozone] which results in decreased expression of ADRB2 mRNA (PMID 34911549)
- [Air Pollutants results in increased abundance of [Ozone co-treated with Soot]] which results in decreased expression of ADRB3 mRNA (PMID 34911549)
- [Air Pollutants results in increased abundance of Ozone] which results in decreased expression of ADRB3 mRNA (PMID 34911549)
- [Air Pollutants results in increased abundance of [Ozone co-treated with Soot]] which results in increased expression of ADSS1 mRNA (PMID 34911549)
- [Air Pollutants results in increased abundance of Ozone] which results in increased expression of ADSS1 mRNA (PMID 34911549)
- [Air Pollutants results in increased abundance of [Ozone co-treated with Soot]] which results in decreased expression of AEBP1 mRNA (PMID 34911549)
- [Air Pollutants results in increased abundance of [Ozone co-treated with Soot]] which results in decreased expression of AFAP1L1 mRNA (PMID 34911549)
- [Air Pollutants results in increased abundance of Ozone] which results in decreased expression of AFAP1L1 mRNA (PMID 34911549)
- [Air Pollutants results in increased abundance of [Ozone co-treated with Soot]] which results in decreased expression of AFF3 mRNA (PMID 34911549)
- [Air Pollutants results in increased abundance of Ozone] which results in decreased expression of AFF3 mRNA (PMID 34911549)
- [Air Pollutants results in increased abundance of Ozone] which results in increased expression of AFF3 mRNA (PMID 27106289)
- [Air Pollutants results in increased abundance of Ozone] which results in increased expression of AFF4 mRNA (PMID 27106289)
- [Air Pollutants results in increased abundance of [Ozone co-treated with Soot]] which results in increased expression of AFG2A mRNA (PMID 34911549)
- [Air Pollutants results in increased abundance of Ozone] which results in increased expression of AFG2A mRNA (PMID 34911549)
- [Air Pollutants results in increased abundance of [Ozone co-treated with Soot]] which results in increased expression of AFP mRNA (PMID 34911549)
- TTPA protein affects the reaction [Ozone results in increased expression of AFP mRNA] (PMID 19555225)
- [Air Pollutants results in increased abundance of [Ozone co-treated with Soot]] which results in increased expression of AGBL2 mRNA (PMID 34911549)
- [Air Pollutants results in increased abundance of [Ozone co-treated with Soot]] which results in increased expression of AGR2 mRNA (PMID 34911549)
- [Air Pollutants results in increased abundance of Ozone] which results in increased expression of AGR2 mRNA (PMID 34911549)
- [Air Pollutants results in increased abundance of [Ozone co-treated with Soot]] which results in decreased expression of AGRP mRNA (PMID 34911549)
- [Air Pollutants results in increased abundance of [Ozone co-treated with Soot]] which results in decreased expression of AGTR1A mRNA (PMID 34911549)
- [Air Pollutants results in increased abundance of Ozone] which results in decreased expression of AGTR1A mRNA (PMID 34911549)
- [Air Pollutants results in increased abundance of [Ozone co-treated with Soot]] which results in increased expression of AHCY mRNA (PMID 34911549)
- [Air Pollutants results in increased abundance of Ozone] which results in increased expression of AHCY mRNA (PMID 34911549)
- [Air Pollutants results in increased abundance of Ozone] which results in decreased expression of AHNAK mRNA (PMID 34911549)
- [Air Pollutants results in increased abundance of [Ozone co-treated with Soot]] which results in decreased expression of AHR mRNA (PMID 34911549)
- [Air Pollutants results in increased abundance of [Ozone co-treated with Soot]] which results in increased expression of AIFM3 mRNA (PMID 34911549)
- [Air Pollutants results in increased abundance of [Ozone co-treated with Soot]] which results in increased expression of AIMP2 mRNA (PMID 34911549)
- [Air Pollutants results in increased abundance of [Ozone co-treated with Soot]] which results in increased expression of AK1 mRNA (PMID 34911549)
- [Air Pollutants results in increased abundance of [Ozone co-treated with Soot]] which results in increased expression of AK2 mRNA (PMID 34911549)
- [Air Pollutants results in increased abundance of [Ozone co-treated with Soot]] which results in increased expression of AK9 mRNA (PMID 34911549)
- [Air Pollutants results in increased abundance of Ozone] which results in increased expression of AKAP8L mRNA (PMID 34911549)
- [Air Pollutants results in increased abundance of Ozone] which results in decreased expression of AKAP9 mRNA (PMID 27106289)
- [Air Pollutants results in increased abundance of [Ozone co-treated with Soot]] which results in decreased expression of AKNA mRNA (PMID 34911549)
- [Air Pollutants results in increased abundance of [Ozone co-treated with Soot]] which results in increased expression of AKR1B8 mRNA (PMID 34911549)
- [Air Pollutants results in increased abundance of Ozone] which results in increased expression of AKR1B8 mRNA (PMID 34911549)
- TTPA protein affects the reaction [Ozone results in increased expression of AKR1B8 mRNA] (PMID 19555225)
- [Air Pollutants results in increased abundance of [Ozone co-treated with Soot]] which results in increased expression of AKR1C14 mRNA (PMID 34911549)
- [Air Pollutants results in increased abundance of Ozone] which results in increased expression of AKR1C14 mRNA (PMID 34911549)
- [Air Pollutants results in increased abundance of Ozone] which results in increased expression of AKR1E1 mRNA (PMID 27106289)
- [Air Pollutants results in increased abundance of [Ozone co-treated with Soot]] which results in increased expression of AKR7A5 mRNA (PMID 34911549)
- Ozone promotes the reaction [Soot results in increased phosphorylation of AKT1 protein] (PMID 27570198)
- Ozone promotes the reaction [Soot results in increased phosphorylation of AKT2 protein] (PMID 27570198)
- Ozone promotes the reaction [Soot results in increased phosphorylation of AKT3 protein] (PMID 27570198)
- [Air Pollutants results in increased abundance of [Ozone co-treated with Soot]] which results in increased expression of ALAD mRNA (PMID 34911549)
- [Air Pollutants results in increased abundance of [Ozone co-treated with Soot]] which results in decreased expression of ALAS2 mRNA (PMID 34911549)
- [Air Pollutants results in increased abundance of Ozone] which results in decreased expression of ALAS2 mRNA (PMID 34911549)
- [Air Pollutants results in increased abundance of [Ozone co-treated with Soot]] which results in increased expression of ALB mRNA (PMID 34911549)
- [Air Pollutants results in increased abundance of Ozone] which results in increased expression of ALB mRNA (PMID 34911549)
- ferric ammonium citrate inhibits the reaction [Ozone results in increased expression of ALB protein] (PMID 24862973)
- [Air Pollutants results in increased abundance of Ozone] which results in increased expression of ALCAM mRNA (PMID 34911549)
- [Air Pollutants results in increased abundance of [Ozone co-treated with Soot]] which results in increased expression of ALDH18A1 mRNA (PMID 34911549)
- [Air Pollutants results in increased abundance of [Ozone co-treated with Soot]] which results in decreased expression of ALDH1A2 mRNA (PMID 34911549)
- [NOTCH3 gene mutant form affects the susceptibility to Ozone] which affects the expression of ALDH1A3 mRNA (PMID 25658374)
- [Air Pollutants results in increased abundance of [Ozone co-treated with Soot]] which results in increased expression of ALDH1L2 mRNA (PMID 34911549)
- [Air Pollutants results in increased abundance of Ozone] which results in increased expression of ALDH1L2 mRNA (PMID 34911549)
- [Air Pollutants results in increased abundance of [Ozone co-treated with Soot]] which results in decreased expression of ALDH2 mRNA (PMID 34911549)
- [Air Pollutants results in increased abundance of [Ozone co-treated with Soot]] which results in increased expression of ALDH3A1 mRNA (PMID 34911549)
- [Air Pollutants results in increased abundance of Ozone] which results in increased expression of ALDH3A1 mRNA (PMID 34911549)
- [Air Pollutants results in increased abundance of [Ozone co-treated with Soot]] which results in decreased expression of ALDH6A1 mRNA (PMID 34911549)
- [Air Pollutants results in increased abundance of [Ozone co-treated with Soot]] which results in increased expression of ALDOC mRNA (PMID 34911549)
- [Air Pollutants results in increased abundance of Ozone] which results in increased expression of ALDOC mRNA (PMID 34911549)
- [Air Pollutants results in increased abundance of Ozone] which results in increased expression of ALG10B mRNA (PMID 34911549)
- [Air Pollutants results in increased abundance of Ozone] which results in increased expression of ALG6 mRNA (PMID 34911549)
- [Air Pollutants results in increased abundance of [Ozone co-treated with Soot]] which results in increased expression of ALG8 mRNA (PMID 34911549)
- [Air Pollutants results in increased abundance of Ozone] which results in increased expression of ALG8 mRNA (PMID 34911549)
- ALIQ1 protein affects the susceptibility to Ozone (PMID 10444532, 11415940)
- ALIQ2 protein affects the susceptibility to Ozone (PMID 11415940)
- ALIQ3 protein affects the susceptibility to Ozone (PMID 10444532, 11415940)
- [Air Pollutants results in increased abundance of [Ozone co-treated with Soot]] which results in increased expression of ALKAL1 mRNA (PMID 34911549)
- [Air Pollutants results in increased abundance of Ozone] which results in increased expression of ALKAL1 mRNA (PMID 34911549)
- [Air Pollutants results in increased abundance of [Ozone co-treated with Soot]] which results in increased expression of ALMS1 mRNA (PMID 34911549)
- [Air Pollutants results in increased abundance of Ozone] which results in increased expression of ALMS1 mRNA (PMID 34911549)
- [Air Pollutants results in increased abundance of Ozone] which results in decreased expression of ALOX12 mRNA (PMID 34911549)
- [Air Pollutants results in increased abundance of [Ozone co-treated with Soot]] which results in increased expression of ALOX5AP mRNA (PMID 34911549)
- [Air Pollutants results in increased abundance of [Ozone co-treated with Soot]] which results in increased expression of ALPL mRNA (PMID 34911549)
- [Air Pollutants results in increased abundance of Ozone] which results in increased expression of ALPL mRNA (PMID 34911549)
- [Air Pollutants results in increased abundance of [Ozone co-treated with Soot]] which results in increased expression of AMDHD2 mRNA (PMID 34911549)
- [Air Pollutants results in increased abundance of [Ozone co-treated with Soot]] which results in decreased expression of AMIGO1 mRNA (PMID 34911549)
- [Air Pollutants results in increased abundance of Ozone] which results in decreased expression of AMIGO1 mRNA (PMID 34911549)
- [Air Pollutants results in increased abundance of [Ozone co-treated with Soot]] which results in increased expression of AMMECR1 mRNA (PMID 34911549)
- [Air Pollutants results in increased abundance of Ozone] which results in increased expression of AMMECR1 mRNA (PMID 34911549)
- [Air Pollutants results in increased abundance of [Ozone co-treated with Soot]] which results in decreased expression of AMOTL1 mRNA (PMID 34911549)
- pyrazolanthrone inhibits the reaction [Ozone results in increased expression of AMPD3 mRNA] (PMID 17460151)
- [Air Pollutants results in increased abundance of Ozone] which results in decreased expression of AMZ1 mRNA (PMID 34911549)
- [Air Pollutants results in increased abundance of Ozone] which results in decreased expression of ANAPC1 mRNA (PMID 27106289)
- [Air Pollutants results in increased abundance of Ozone] which results in increased expression of ANAPC10 mRNA (PMID 27106289)
- [Air Pollutants results in increased abundance of [Ozone co-treated with Soot]] which results in increased expression of ANAPC15 mRNA (PMID 34911549)
- [Air Pollutants results in increased abundance of Ozone] which results in increased expression of ANAPC15 mRNA (PMID 34911549)
- [Air Pollutants results in increased abundance of [Ozone co-treated with Soot]] which results in decreased expression of ANG mRNA (PMID 34911549)
- [Air Pollutants results in increased abundance of [Ozone co-treated with Soot]] which results in decreased expression of ANGPT1 mRNA (PMID 34911549)
- [Air Pollutants results in increased abundance of Ozone] which results in decreased expression of ANGPT1 mRNA (PMID 34911549)
- [Air Pollutants results in increased abundance of [Ozone co-treated with Soot]] which results in decreased expression of ANGPT2 mRNA (PMID 34911549)
- [Air Pollutants results in increased abundance of Ozone] which results in decreased expression of ANGPT2 mRNA (PMID 27106289, 34911549)
- [Air Pollutants results in increased abundance of [Ozone co-treated with Soot]] which results in decreased expression of ANGPTL2 mRNA (PMID 34911549)
- [Air Pollutants results in increased abundance of Ozone] which results in increased expression of ANGPTL3 mRNA (PMID 27106289)
- [Air Pollutants results in increased abundance of [Ozone co-treated with Soot]] which results in decreased expression of ANGPTL4 mRNA (PMID 34911549)
- [Air Pollutants results in increased abundance of Ozone] which results in decreased expression of ANGPTL4 mRNA (PMID 34911549)
- [Air Pollutants results in increased abundance of [Ozone co-treated with Soot]] which results in decreased expression of ANK2 mRNA (PMID 34911549)
- [Air Pollutants results in increased abundance of Ozone] which results in decreased expression of ANK2 mRNA (PMID 27106289, 34911549)
- [Air Pollutants results in increased abundance of [Ozone co-treated with Soot]] which results in increased expression of ANKFN1 mRNA (PMID 34911549)
- [Air Pollutants results in increased abundance of Ozone] which results in increased expression of ANKFN1 mRNA (PMID 34911549)
- [Air Pollutants results in increased abundance of Ozone] which results in decreased expression of ANKK1 mRNA (PMID 27106289)
- [Air Pollutants results in increased abundance of [Ozone co-treated with Soot]] which results in increased expression of ANKLE1 mRNA (PMID 34911549)
- [Air Pollutants results in increased abundance of Ozone] which results in increased expression of ANKLE1 mRNA (PMID 34911549)
- [Air Pollutants results in increased abundance of Ozone] which results in decreased expression of ANKRD10 mRNA (PMID 34911549)
- [Air Pollutants results in increased abundance of [Ozone co-treated with Soot]] which results in decreased expression of ANKRD16 mRNA (PMID 34911549)
- [Air Pollutants results in increased abundance of Ozone] which results in increased expression of ANKRD27 mRNA (PMID 27106289)
- [Air Pollutants results in increased abundance of [Ozone co-treated with Soot]] which results in decreased expression of ANKRD29 mRNA (PMID 34911549)
- [Air Pollutants results in increased abundance of Ozone] which results in decreased expression of ANKRD29 mRNA (PMID 34911549)
- [Air Pollutants results in increased abundance of [Ozone co-treated with Soot]] which results in decreased expression of ANKRD33B mRNA (PMID 34911549)
- [Air Pollutants results in increased abundance of [Ozone co-treated with Soot]] which results in increased expression of ANKRD37 mRNA (PMID 34911549)
- [Air Pollutants results in increased abundance of [Ozone co-treated with Soot]] which results in increased expression of ANKRD42 mRNA (PMID 34911549)
- [Air Pollutants results in increased abundance of Ozone] which results in increased expression of ANKRD42 mRNA (PMID 34911549)
- [Air Pollutants results in increased abundance of [Ozone co-treated with Soot]] which results in decreased expression of ANKRD44 mRNA (PMID 34911549)
- [Air Pollutants results in increased abundance of Ozone] which results in decreased expression of ANKRD44 mRNA (PMID 27106289, 34911549)
- [Air Pollutants results in increased abundance of [Ozone co-treated with Soot]] which results in decreased expression of ANKRD50 mRNA (PMID 34911549)
- [Air Pollutants results in increased abundance of [Ozone co-treated with Soot]] which results in increased expression of ANKRD54 mRNA (PMID 34911549)
- [Air Pollutants results in increased abundance of [Ozone co-treated with Soot]] which results in decreased expression of ANKRD63 mRNA (PMID 34911549)
- [Air Pollutants results in increased abundance of Ozone] which results in decreased expression of ANKRD63 mRNA (PMID 34911549)
- [Air Pollutants results in increased abundance of Ozone] which results in increased expression of ANKRD7 mRNA (PMID 27106289)
- [Air Pollutants results in increased abundance of [Ozone co-treated with Soot]] which results in increased expression of ANLN mRNA (PMID 34911549)
- [Air Pollutants results in increased abundance of Ozone] which results in increased expression of ANLN mRNA (PMID 27106289, 34911549)
- [NOTCH3 gene mutant form affects the susceptibility to Ozone] which results in increased expression of ANLN mRNA (PMID 25658374)
- TTPA protein affects the reaction [Ozone results in increased expression of ANLN mRNA] (PMID 19555225)
- [Air Pollutants results in increased abundance of [Ozone co-treated with Soot]] which results in increased expression of ANO1 mRNA (PMID 34911549)
- [Air Pollutants results in increased abundance of Ozone] which results in increased expression of ANO1 mRNA (PMID 34911549)
- [Air Pollutants results in increased abundance of [Ozone co-treated with Soot]] which results in decreased expression of ANO5 mRNA (PMID 34911549)
- [Air Pollutants results in increased abundance of [Ozone co-treated with Soot]] which results in decreased expression of ANPEP mRNA (PMID 34911549)
- [Air Pollutants results in increased abundance of [Ozone co-treated with Soot]] which results in decreased expression of ANTXR2 mRNA (PMID 34911549)
- [Air Pollutants results in increased abundance of [Ozone co-treated with Soot]] which results in increased expression of ANXA1 mRNA (PMID 34911549)
- [Air Pollutants results in increased abundance of Ozone] which results in increased expression of ANXA1 mRNA (PMID 34911549)
- [Air Pollutants results in increased abundance of [Ozone co-treated with Soot]] which results in increased expression of ANXA3 mRNA (PMID 34911549)
- [Air Pollutants results in increased abundance of Ozone] which results in decreased expression of ANXA6 mRNA (PMID 27106289)
- [Air Pollutants results in increased abundance of [Ozone co-treated with Soot]] which results in increased expression of ANXA8 mRNA (PMID 34911549)
- [Air Pollutants results in increased abundance of [Ozone co-treated with Soot]] which results in decreased expression of AOX1 mRNA (PMID 34911549)
- [Air Pollutants results in increased abundance of Ozone] which results in decreased expression of AOX1 mRNA (PMID 34911549)
- [Air Pollutants results in increased abundance of [Ozone co-treated with Soot]] which results in decreased expression of AOX3 mRNA (PMID 34911549)
- [Air Pollutants results in increased abundance of Ozone] which results in decreased expression of AOX3 mRNA (PMID 27106289, 34911549)
- [Air Pollutants results in increased abundance of [Ozone co-treated with Soot]] which results in increased expression of AP1M2 mRNA (PMID 34911549)
- [Air Pollutants results in increased abundance of [Ozone co-treated with Soot]] which results in increased expression of AP1S1 mRNA (PMID 34911549)
- [Air Pollutants results in increased abundance of Ozone] which results in increased expression of AP1S3 mRNA (PMID 34911549)
- [Air Pollutants results in increased abundance of [Ozone co-treated with Soot]] which results in increased expression of AP2S1 mRNA (PMID 34911549)
- [Air Pollutants results in increased abundance of Ozone] which results in increased expression of AP3M1 mRNA (PMID 34911549)
- [Vehicle Emissions results in increased abundance of Ozone] which results in increased expression of APAF1 protein (PMID 21355040)
- [Air Pollutants results in increased abundance of [Ozone co-treated with Soot]] which results in decreased expression of APBA1 mRNA (PMID 34911549)
- [Air Pollutants results in increased abundance of [Ozone co-treated with Soot]] which results in decreased expression of APBB1IP mRNA (PMID 34911549)
- [Air Pollutants results in increased abundance of [Ozone co-treated with Soot]] which results in decreased expression of APCDD1 mRNA (PMID 34911549)
- [Air Pollutants results in increased abundance of [Ozone co-treated with Soot]] which results in increased expression of APEH mRNA (PMID 34911549)
- [Air Pollutants results in increased abundance of [Ozone co-treated with Soot]] which results in increased expression of APEX1 mRNA (PMID 34911549)
- [Air Pollutants results in increased abundance of Ozone] which results in increased expression of APEX1 mRNA (PMID 34911549)
- [Air Pollutants results in increased abundance of Ozone] which results in decreased expression of APH1C mRNA (PMID 27106289)
- [Air Pollutants results in increased abundance of [Ozone co-treated with Soot]] which results in increased expression of APIP mRNA (PMID 34911549)
- [Air Pollutants results in increased abundance of Ozone] which results in decreased expression of APITD1 mRNA (PMID 27106289)
- [Air Pollutants results in increased abundance of Ozone] which results in increased expression of APITD1 mRNA (PMID 27106289)
- [Air Pollutants results in increased abundance of [Ozone co-treated with Soot]] which results in decreased expression of APLN mRNA (PMID 34911549)
- [Air Pollutants results in increased abundance of [Ozone co-treated with Soot]] which results in decreased expression of APLNR mRNA (PMID 34911549)
- [Air Pollutants results in increased abundance of Ozone] which results in decreased expression of APLNR mRNA (PMID 34911549)
- [Air Pollutants results in increased abundance of Ozone] which results in decreased expression of APOBEC2 mRNA (PMID 34911549)
- [Air Pollutants results in increased abundance of [Ozone co-treated with Soot]] which results in increased expression of APOD mRNA (PMID 34911549)
- [Air Pollutants results in increased abundance of [Ozone co-treated with Soot]] which results in decreased expression of APOE mRNA (PMID 34911549)
- [Air Pollutants results in increased abundance of Ozone] which results in decreased expression of APOE mRNA (PMID 34911549)
- [Air Pollutants results in increased abundance of Ozone] which results in decreased expression of APOL10B mRNA (PMID 34911549)
- [Air Pollutants results in increased abundance of [Ozone co-treated with Soot]] which results in decreased expression of APOL11B mRNA (PMID 34911549)
- [Air Pollutants results in increased abundance of Ozone] which results in decreased expression of APOL11B mRNA (PMID 27106289, 34911549)
- [Air Pollutants results in increased abundance of [Ozone co-treated with Soot]] which results in increased expression of APOL7A mRNA (PMID 34911549)
- [Air Pollutants results in increased abundance of Ozone] which results in increased expression of APOL7A mRNA (PMID 34911549)
- [Air Pollutants results in increased abundance of [Ozone co-treated with Soot]] which results in decreased expression of APOL7E mRNA (PMID 34911549)
- [Air Pollutants results in increased abundance of [Ozone co-treated with Soot]] which results in decreased expression of APOLD1 mRNA (PMID 34911549)
- [Air Pollutants results in increased abundance of Ozone] which results in decreased expression of APP mRNA (PMID 27106289, 34911549)
- APP results in increased susceptibility to Ozone (PMID 26116027)
- [Air Pollutants results in increased abundance of [Ozone co-treated with Soot]] which results in increased expression of APRT mRNA (PMID 34911549)
- [Air Pollutants results in increased abundance of [Ozone co-treated with Soot]] which results in decreased expression of AQP1 mRNA (PMID 34911549)
- [Air Pollutants results in increased abundance of [Ozone co-treated with Soot]] which results in decreased expression of AQP9 mRNA (PMID 34911549)
- [Air Pollutants results in increased abundance of [Ozone co-treated with Soot]] which results in decreased expression of AR mRNA (PMID 34911549)
- [Air Pollutants results in increased abundance of Ozone] which results in decreased expression of AR mRNA (PMID 34911549)
- [Air Pollutants results in increased abundance of [Ozone co-treated with Soot]] which results in decreased expression of ARAP2 mRNA (PMID 34911549)
- [Air Pollutants results in increased abundance of Ozone] which results in decreased expression of ARAP2 mRNA (PMID 34911549)
- [Air Pollutants results in increased abundance of [Ozone co-treated with Soot]] which results in increased expression of AREG mRNA (PMID 34911549)
- [Air Pollutants results in increased abundance of Ozone] which results in increased expression of AREG mRNA (PMID 22066571, 27106289)
- [NOTCH3 gene mutant form affects the susceptibility to Ozone] which results in increased expression of AREG mRNA (PMID 25658374)
- TTPA protein affects the reaction [Ozone results in increased expression of AREG mRNA] (PMID 19555225)
- [Air Pollutants results in increased abundance of [Ozone co-treated with Soot]] which results in increased expression of ARG1 mRNA (PMID 34911549)
- [Air Pollutants results in increased abundance of Ozone] which results in increased expression of ARG1 mRNA (PMID 26203683, 34911549)
- IL17A protein promotes the reaction [Ozone results in increased expression of ARG1 mRNA] (PMID 26135595)
- [Ozone co-treated with Lipopolysaccharides] results in increased expression of ARG1 mRNA (PMID 38749002)
- [Soot co-treated with Ozone] results in increased expression of ARG1 mRNA (PMID 36303316)
- TTPA protein affects the reaction [Ozone results in increased expression of ARG2 mRNA] (PMID 19555225)
- [Air Pollutants results in increased abundance of [Ozone co-treated with Soot]] which results in increased expression of ARHGAP11A mRNA (PMID 34911549)
- [Air Pollutants results in increased abundance of Ozone] which results in increased expression of ARHGAP11A mRNA (PMID 34911549)
- [NOTCH3 gene mutant form affects the susceptibility to Ozone] which results in increased expression of ARHGAP11A mRNA (PMID 25658374)
- [Air Pollutants results in increased abundance of [Ozone co-treated with Soot]] which results in decreased expression of ARHGAP15 mRNA (PMID 34911549)
- [Air Pollutants results in increased abundance of Ozone] which results in decreased expression of ARHGAP15 mRNA (PMID 34911549)
- [Air Pollutants results in increased abundance of [Ozone co-treated with Soot]] which results in increased expression of ARHGAP19 mRNA (PMID 34911549)
- [Air Pollutants results in increased abundance of Ozone] which results in increased expression of ARHGAP19 mRNA (PMID 34911549)
- [Air Pollutants results in increased abundance of [Ozone co-treated with Soot]] which results in decreased expression of ARHGAP20 mRNA (PMID 34911549)
- [Air Pollutants results in increased abundance of Ozone] which results in decreased expression of ARHGAP20 mRNA (PMID 34911549)
- [Air Pollutants results in increased abundance of [Ozone co-treated with Soot]] which results in decreased expression of ARHGAP23 mRNA (PMID 34911549)
- [Air Pollutants results in increased abundance of Ozone] which results in decreased expression of ARHGAP23 mRNA (PMID 34911549)
- [Air Pollutants results in increased abundance of [Ozone co-treated with Soot]] which results in decreased expression of ARHGAP25 mRNA (PMID 34911549)
- [Air Pollutants results in increased abundance of Ozone] which results in decreased expression of ARHGAP25 mRNA (PMID 34911549)
